Longgu (JP19)
KEGG drug D06799
Also called: Powdered longgu (JP19)

Properties:
  Component: Calcium carbonate, Hydroxyapatite, Silicon dioxide, Calcium phosphate, Strontium, Zirconium, Rubidium, Potassium, Titanium, Aluminum, Organic acids

Efficacy:
  Central nervous system depressant

Classification:
  Therapeutic category of drugs in Japan > 5  Crude drugs and Chinese medicine formulations > 51  Crude drugs > 510  Crude drugs > 5100  Crude drugs
  Classification of Japanese OTC drugs > Herbal preparations (not belonging to other categories) > 80 Herbal preparations (not belonging to other categories)
  Risk category of Japanese OTC drugs > Third-class OTC drugs > Crude drugs > Longgu
  Traditional Chinese Medicine in Japan > Crude drugs > Drugs for Qi > Sedative drugs
  Crude drugs > Animals > Mammals
  Drugs listed in the Japanese Pharmacopoeia > Crude drugs

Comment:
  Fossilized mammal bones
  Major component: Calcium carbonate, Calcium biphosphate
  Therapeutic category: 5100
  Product: D06799<JP>

Cross-references:
  PubChem: 47208450
